# bZIP transcription factor 9/10/25/63
KEGG ortholog K25784
Symbol: BZIP9_10_25_63

[Functional classification]
  KEGG Orthology (KO) > Brite Hierarchies > Protein families: genetic information processing > Transcription factors
  Transcription factors > Eukaryotic type > Basic leucine zipper (bZIP) > Plant bZIP factors

[Genes in model organisms]
  Arabidopsis thaliana (thale cress): BZIP25, BZO2H1, BZIP9, BZO2H3
  Oryza sativa japonica (Japanese rice): 107276775, 4328469, 4328963, 4334424, BZIP52, 4342570

[References]
  Ehlert A et al. Two-hybrid protein-protein interaction analysis in Arabidopsis protoplasts: establishment of a heterodimerization map of group C and group S bZIP transcription factors. Plant J 46:890-900 (2006) doi:10.1111/j.1365-313X.2006.02731.x
